Left side:
- a 1,2-diacyl-sn-glycero-3-phosphocholine [1,2-diacyl-sn-glycero-3-phosphocholine] (inside): CHEBI:57643; formula C10H18NO8PR2, charge 0; SMILES [1*]C(=O)OC[C@H](COP(=O)([O-])OCC[N+](C)(C)C)OC([2*])=O
- ATP [ATP(4−)]: CHEBI:30616; formula C10H12N5O13P3, charge -4; SMILES Nc1ncnc2c1ncn2[C@@H]1O[C@H](COP(=O)([O-])OP(=O)([O-])OP(=O)([O-])[O-])[C@@H](O)[C@H]1O
- H2O [water]: CHEBI:15377; formula H2O, charge 0; SMILES O
Right side:
- a 1,2-diacyl-sn-glycero-3-phosphocholine [1,2-diacyl-sn-glycero-3-phosphocholine] (outside): CHEBI:57643; formula C10H18NO8PR2, charge 0; SMILES [1*]C(=O)OC[C@H](COP(=O)([O-])OCC[N+](C)(C)C)OC([2*])=O
- ADP [ADP(3−)]: CHEBI:456216; formula C10H12N5O10P2, charge -3; SMILES Nc1ncnc2c1ncn2[C@@H]1O[C@H](COP(=O)([O-])OP(=O)([O-])[O-])[C@@H](O)[C@H]1O
- phosphate [hydrogenphosphate]: CHEBI:43474; formula HO4P, charge -2; SMILES O=P([O-])([O-])O
- H(+) [hydron]: CHEBI:15378; formula H, charge 1; SMILES [H+]
Reaction SMILES (left to right): [1*]C(=O)OC[C@]([H])(COP(=O)([O-])OCC[N+](C)(C)C)OC([2*])=O.NC1=NC=NC2=C1N=CN2[C@@H]1O[C@H](COP(=O)([O-])OP(=O)([O-])OP(=O)([O-])[O-])[C@@H](O)[C@H]1O.[H]O[H]>>[1*]C(=O)OC[C@]([H])(COP(=O)([O-])OCC[N+](C)(C)C)OC([2*])=O.NC1=NC=NC2=C1N=CN2[C@@H]1O[C@H](COP(=O)([O-])OP(=O)([O-])[O-])[C@@H](O)[C@H]1O.O=P([O-])([O-])O.[H+]
Status: approved, transport across a membrane, chemically balanced.

Enzymes curated in Swiss-Prot (7 proteins, 4 organisms):
- Homo sapiens (Human): ABCB4, Phosphatidylcholine translocator ABCB4 (P21439; physiological direction left-to-right; experimental; PMID:31873305); ABCA3, Phospholipid-transporting ATPase ABCA3 (Q99758; physiological direction left-to-right; experimental; PMID:17574245, PMID:27177387, PMID:28887056, PMID:31473345)
- Mus musculus (Mouse): Abcb4, Phosphatidylcholine translocator ABCB4 (P21440; physiological direction left-to-right; experimental; PMID:7912658); Abca3, Phospholipid-transporting ATPase ABCA3 (Q8R420; physiological direction left-to-right; experimental; PMID:17142808)
- Cricetulus griseus (Chinese hamster) (Cricetulus barabensis griseus): ABCB4, Phosphatidylcholine translocator ABCB4 (P23174; physiological direction left-to-right; by similarity)
- Rattus norvegicus (Rat): Abca3, Phospholipid-transporting ATPase ABCA3 (A0A0G2K1Q8; physiological direction left-to-right; by similarity); Abcb4, Phosphatidylcholine translocator ABCB4 (Q08201; physiological direction left-to-right; by similarity)

Literature: PMID:28887056

These participants make up RHEA:66272: a 1,2-diacyl-sn-glycero-3-phosphocholine(in) + ATP + H2O = a 1,2-diacyl-sn-glycero-3-phosphocholine(out) + ADP + phosphate + H(+)
Cross-references: Reactome R-HSA-382553.2
Specific form of: a glycerophospholipid(in) + ATP + H2O = a glycerophospholipid(out) + ADP + phosphate + H(+) (RHEA:63320)
General form of 1 reaction(s):
- 1,2-dihexadecanoyl-sn-glycero-3-phosphocholine(in) + ATP + H2O = 1,2-dihexadecanoyl-sn-glycero-3-phosphocholine(out) + ADP + phosphate + H(+) (RHEA:66340)
